Organism: Agrobacterium fabrum (strain C58 / ATCC 33970) (Agrobacterium tumefaciens (strain C58))

Sub-pathway: O-acetyl-L-homoserine from L-homoserine
Step 1 of 1: Homoserine O-acetyltransferase, gene metAA (Atu2718), UniProt Q7CWE8, EC 2.3.1.31
  L-homoserine + acetyl-CoA = O-acetyl-L-homoserine + CoA [RHEA:13701] PMID:23085540
  Location: Cytoplasm
  Function: Transfers an acetyl group from acetyl-CoA to L-homoserine, forming acetyl-L-homoserine.
  Evidence for the pathway: curator inference (PMID:23085540)

Pathway: L-methionine biosynthesis via de novo pathway (amino-acid biosynthesis) in Agrobacterium fabrum (strain C58 / ATCC 33970) (Agrobacterium tumefaciens (strain C58)).
